scfd1 (ZFIN:ZDB-GENE-030116-3)
Organism: Danio rerio
Type: Gene Ontology causal activity model

Annotated activities:
- scfd1 acts causally upstream of or within cartilage development [mutant phenotype: PMID 27851892]
- scfd1 acts causally upstream of or within fin regeneration [mutant phenotype: PMID 12798289]
- scfd1 acts causally upstream of or within glycoprotein transport [mutant phenotype: PMID 27851892]
- scfd1 acts causally upstream of or within embryonic neurocranium morphogenesis [mutant phenotype: PMID 27851892]
- scfd1 acts causally upstream of or within endoplasmic reticulum to Golgi vesicle-mediated transport [mutant phenotype: PMID 27851892]